MNXR166424: reaction in the MetaNetX namespace

Reaction: reduced [NADPH--hemoprotein reductase] + L-pentahomomethionine + O2 = oxidized [NADPH--hemoprotein reductase] + N-hydroxy-L-pentahomomethionine + H2O
Not balanced or not checked.

The same reaction in each source database:
- Rhea 25735: L-pentahomomethionine + reduced [NADPH--hemoprotein reductase] + O2 = N-hydroxy-L-pentahomomethionine + oxidized [NADPH--hemoprotein reductase] + H2O + 2 H(+)
